Compound: Coenzyme B
KEGG compound C04628
Also called: N-(7-Mercaptoheptanoyl)threonine 3-O-phosphate; N-(7-Mercaptoheptanoyl)threonine O3-phosphate; HTP; CoB

Properties:
- Formula: C11H22NO7PS
- Exact mass: 343.0855
- Mol weight: 343.34

Reactions:
- Coenzyme M 7-mercaptoheptanoylthreonine-phosphate heterodisulfide + Dihydromethanophenazine <=> Coenzyme B + Coenzyme M + Methanophenazine (R04540, EC 1.8.98.1)
- Coenzyme B + 2-(Methylthio)ethanesulfonate <=> Coenzyme M 7-mercaptoheptanoylthreonine-phosphate heterodisulfide + Methane (R04541, EC 2.8.4.1)
- 7-Mercaptoheptanoylthreonine + ATP <=> Coenzyme B + ADP (R08217, EC 2.7.1.-)
- Fumarate + Coenzyme M + Coenzyme B <=> Succinate + Coenzyme M 7-mercaptoheptanoylthreonine-phosphate heterodisulfide (R10660, EC 1.3.4.1)
- Coenzyme B + Coenzyme M + 2 Coenzyme F420 + 2 Reduced ferredoxin + 2 H+ <=> Coenzyme M 7-mercaptoheptanoylthreonine-phosphate heterodisulfide + 2 Reduced coenzyme F420 + 2 Oxidized ferredoxin (R11928, EC 1.8.98.4)
- Coenzyme B + Coenzyme M + 2 Oxidized ferredoxin <=> Coenzyme M 7-mercaptoheptanoylthreonine-phosphate heterodisulfide + 2 Reduced ferredoxin + 2 H+ (R11931, EC 1.8.7.3)
- Coenzyme B + Coenzyme M + 2 Reduced ferredoxin + 2 H+ <=> Coenzyme M 7-mercaptoheptanoylthreonine-phosphate heterodisulfide + 2 Oxidized ferredoxin + 2 Hydrogen (R11943, EC 1.8.98.5)
- Coenzyme B + Coenzyme M + 2 Reduced ferredoxin + 2 CO2 + 2 H+ <=> Coenzyme M 7-mercaptoheptanoylthreonine-phosphate heterodisulfide + 2 Oxidized ferredoxin + 2 Formate (R11944, EC 1.8.98.6)

Pathways:
- Methane metabolism (map00680)
- Metabolic pathways (map01100)
- Microbial metabolism in diverse environments (map01120)
- Carbon metabolism (map01200)
- Biosynthesis of cofactors (map01240)

Modules:
- Methanogenesis, methanol => methane (M00356)
- Methanogenesis, acetate => methane (M00357)
- Methanogenesis, methylamine/dimethylamine/trimethylamine => methane (M00563)
- Methanogenesis, CO2 => methane (M00567)

Classification:
- Compounds with biological roles > Vitamins and cofactors > Cofactors > Coenzymes

Cross-references:
- CAS: 104302-77-4
- PubChem: 7217
- ChEBI: 28890
- KNApSAcK: C00000760
- PDB-CCD: TP7[PDBj]
- J-GLOBAL: J372.864A
